Organism: Citrobacter koseri (strain ATCC BAA-895 / CDC 4225-83 / SGSC4696)

Member: TDP-N-acetylfucosamine:lipid II N-acetylfucosaminyltransferase, gene wecF (CKO_00134), UniProt A8ACU5, EC 2.4.1.325
  beta-D-ManNAcA-(1->4)-alpha-D-GlcNAc-di-trans,octa-cis-undecaprenyl diphosphate + dTDP-4-acetamido-4,6-dideoxy-alpha-D-galactose = alpha-D-FucNAc4-(1->4)-beta-D-ManNAcA-(1->4)-D-GlcNAc-undecaprenyl diphosphate + dTDP + H(+) [RHEA:28759]
  Location: Cell inner membrane; Peripheral membrane protein
  Evidence for the pathway: by sequence model
Member: UDP-N-acetyl-D-mannosaminuronic acid transferase, gene wecG (CKO_00136), UniProt A8ACU7, EC 2.4.1.180
  UDP-N-acetyl-alpha-D-mannosaminouronate + N-acetyl-alpha-D-glucosaminyl-di-trans,octa-cis-undecaprenyl diphosphate = beta-D-ManNAcA-(1->4)-alpha-D-GlcNAc-di-trans,octa-cis-undecaprenyl diphosphate + UDP + H(+) [RHEA:28366]
  Evidence for the pathway: by sequence model
Member: Probable ECA polymerase, gene wzyE (CKO_00135), UniProt A8ACU6
  Location: Cell inner membrane; Multi-pass membrane protein
  Function: Probably involved in the polymerization of enterobacterial common antigen (ECA) trisaccharide repeat units.
  Evidence for the pathway: by sequence model

Pathway: enterobacterial common antigen biosynthesis (bacterial outer membrane biogenesis) in Citrobacter koseri (strain ATCC BAA-895 / CDC 4225-83 / SGSC4696).
